The effect of Formononetin (FMN) on porcine oocyte in vitro maturation and early embryo in vitro
Formononetin promotes porcine oocytes maturation and improves embryonic development by reducing oxidative stress. Na Wang, et al. Front Cell Dev Biol. 2024;12(NA). PMC11754404, F7

Summary of the effect of Formononetin (FMN) on porcine oocyte in vitro maturation and early embryo in vitro. This schematic view illustrates that during the IVM stage, FMN enhances oocyte maturation in vitro by up-regulating genes related to CCs expansion and antioxidants, reducing oxidative stress, and improving mitochondrial function. During the IVC stage, FMN promotes the nuclear expression of Nrf2 through the P62-Keap1-Nrf2 pathway, which exerts antioxidant function and enhances mitochondrial function. Then, FMN promotes cell proliferation, reduces apoptosis, and lowers autophagy levels

Text mining of the figure suggests these Homo sapiens genes: CCS, PTGS2, PTGS1, CD44, CAT, KEAP1
